bambuterol
Equus caballus, Comparative Toxicogenomics Database, MeSH C047766

Bambuterol results in decreased activity of protein:
- BCHE (PMID 18582854)
